Protein: Sod2 (superoxide dismutase 2, mitochondrial)
Species: Mus musculus
Database: PhosphoSitePlus regulatory sites
Protein type: EC 1.15.1.1; Mitochondrial; Oxidoreductase
UniProt: P09671

Modified sites with a known effect (13):
- K68 succinylation: NLNATEEkYHEALAK | domain Sod_Fe_N | function: enzymatic activity, inhibited | PMID 36654268
- K68 acetylation: NLNATEEkYHEALAK | domain Sod_Fe_N | function: intracellular localization; enzymatic activity, inhibited; protein conformation; enzymatic activity, altered | process: cell cycle regulation; autophagy, induced; cell differentiation, induced; cytoskeletal reorganization | note: mediates pentameric SOD2 deaggregation; regulates meiotic and spindle defects, induces accumulation of reactive oxygen species; induces ROS production, PARK recruitment to mitochondria and mitophagy; increased hyperglycemia-induced renal damage; SIRT3 deacetylating SOD2 at K68 contributes to  differentiation | PMID 25529796; 25790176; 28369333; 28433661; 28914882; 33680286
- K75 acetylation: KYHEALAkGDVTTQV | domain Sod_Fe_N | function: enzymatic activity, altered | PMID 28433661
- K89 acetylation: VALQPALkFNGGGHI | domain Sod_Fe_N | function: protein conformation; enzymatic activity, altered | PMID 28433661
- K114 acetylation: PKGGGEPkGELLEAI | domain Sod_Fe_C | function: enzymatic activity, altered | PMID 28433661
- K122 acetylation: GELLEAIkRDFGSFE | domain Sod_Fe_C | function: intracellular localization; protein conformation; enzymatic activity, induced | note: mediates pentameric SOD2 deaggregation; importation into mitochondria; in HFD WT Lipid peroxidation increased, but was attenuated in BLOC1S1-/- HFD mice | PMID 28433661; 32606301
- K122 methylation: GELLEAIkRDFGSFE | domain Sod_Fe_C | process: cell cycle regulation | note: quiescent fibroblasts are dimethylated at K122, and R197 and are also dimethylated in proliferating cells | PMID 22710435
- K130 acetylation: RDFGSFEkFKEKLTA | domain Sod_Fe_C | function: intracellular localization; protein conformation | note: mediates pentameric SOD2 deaggregation; importation into mitochondria | PMID 28433661
- K132 acetylation: FGSFEKFkEKLTAVS | domain Sod_Fe_C | function: enzymatic activity, altered | PMID 28433661
- K134 acetylation: SFEKFKEkLTAVSVG | domain Sod_Fe_C | function: protein conformation; enzymatic activity, altered | PMID 28433661
- K154 acetylation: WGWLGFNkEQGRLQI | domain Sod_Fe_C | function: protein conformation; enzymatic activity, altered | PMID 28433661
- R197 dimethylation: YLQYKNVrPDYLKAI | domain Sod_Fe_C | process: cell cycle regulation | note: quiescent fibroblasts are dimethylated at K122, and R197 and are also dimethylated in proliferating cells | PMID 22710435
- K202 acetylation: NVRPDYLkAIWNVIN | domain Sod_Fe_C | function: protein conformation | note: mediates pentameric SOD2 deaggregation | PMID 28433661
